Pathway: tricarboxylic acid cycle
Organism: Mycolicibacterium smegmatis (strain ATCC 700084 / mc(2)155) (Mycobacterium smegmatis)

Class: Carbohydrate metabolism

Sub-pathway: oxaloacetate from (S)-malate (quinone route)
Step 1 of 1: Probable malate:quinone oxidoreductase, gene mqo (MSMEG_2613), UniProt A0QVL2, EC 1.1.5.4
  (S)-malate + a quinone = a quinol + oxaloacetate [RHEA:46012]
  Cofactors: FAD
  Evidence for the pathway: by sequence model

Sub-pathway: isocitrate from oxaloacetate
Step 2 of 2: Aconitate hydratase A, gene acnA (MSMEG_3143), UniProt A0QX20, EC 4.2.1.3, 4.2.1.99
  citrate = D-threo-isocitrate [RHEA:10336]
  (2S,3R)-3-hydroxybutane-1,2,3-tricarboxylate = 2-methyl-cis-aconitate + H2O [RHEA:17941]
  Cofactors: [4Fe-4S] cluster
  Function: Involved in the catabolism of short chain fatty acids (SCFA) via the tricarboxylic acid (TCA)(acetyl degradation route) and probably via the 2-methylcitrate cycle I (propionate degradation route). Catalyzes the reversible isomerization of citrate to isocitrate via cis-aconitate. The apo form of AcnA functions as a RNA-binding regulatory protein. Could catalyze the hydration of 2-methyl-cis-aconitate to yield (2R,3S)-2-methylisocitrate.
  Evidence for the pathway: by similarity

Sub-pathway: succinate from 2-oxoglutarate (transferase route)
Step 1 of 2: Multifunctional 2-oxoglutarate metabolism enzyme, gene kgd (MSMEG_5049), UniProt A0R2B1, EC 2.2.1.5, 4.1.1.71, 1.2.4.2, 2.3.1.61
  glyoxylate + 2-oxoglutarate + H(+) = 2-hydroxy-3-oxoadipate + CO2 [RHEA:14341] PMID:21867916
  2-oxoglutarate + H(+) = succinate semialdehyde + CO2 [RHEA:10524] PMID:21867916
  N(6)-[(R)-lipoyl]-L-lysyl-[protein] + 2-oxoglutarate + H(+) = N(6)-[(R)-S(8)-succinyldihydrolipoyl]-L-lysyl-[protein] + CO2 [RHEA:12188] PMID:21867916
  N(6)-[(R)-dihydrolipoyl]-L-lysyl-[protein] + succinyl-CoA = N(6)-[(R)-S(8)-succinyldihydrolipoyl]-L-lysyl-[protein] + CoA [RHEA:15213] PMID:21867916
  Cofactors: Mg(2+), thiamine diphosphate
  Regulation: Alpha-ketoglutarate dehydrogenase and decarboxylase activities are inhibited by unphosphorylated GarA, and allosterically activated by acetyl-CoA, the main substrate of the TCA cycle. Both the phosphoadenosine and acetyl moieties of acetyl-CoA are important for activation because neither CoA nor the synthetic compound S-(2-acetamidoethyl)-ethanethioate (which mimics the terminal acetyl-phosphopantetheine group of acetyl-CoA) has an activation effect.
  Evidence for the pathway: experimental (PMID:21867916)

Sub-pathway: succinyl-CoA from 2-oxoglutarate (dehydrogenase route)
Step 1 of 1: Multifunctional 2-oxoglutarate metabolism enzyme, gene kgd (MSMEG_5049), UniProt A0R2B1, EC 2.2.1.5, 4.1.1.71, 1.2.4.2, 2.3.1.61
  glyoxylate + 2-oxoglutarate + H(+) = 2-hydroxy-3-oxoadipate + CO2 [RHEA:14341] PMID:21867916
  2-oxoglutarate + H(+) = succinate semialdehyde + CO2 [RHEA:10524] PMID:21867916
  N(6)-[(R)-lipoyl]-L-lysyl-[protein] + 2-oxoglutarate + H(+) = N(6)-[(R)-S(8)-succinyldihydrolipoyl]-L-lysyl-[protein] + CO2 [RHEA:12188] PMID:21867916
  N(6)-[(R)-dihydrolipoyl]-L-lysyl-[protein] + succinyl-CoA = N(6)-[(R)-S(8)-succinyldihydrolipoyl]-L-lysyl-[protein] + CoA [RHEA:15213] PMID:21867916
  Cofactors: Mg(2+), thiamine diphosphate
  Regulation: Alpha-ketoglutarate dehydrogenase and decarboxylase activities are inhibited by unphosphorylated GarA, and allosterically activated by acetyl-CoA, the main substrate of the TCA cycle. Both the phosphoadenosine and acetyl moieties of acetyl-CoA are important for activation because neither CoA nor the synthetic compound S-(2-acetamidoethyl)-ethanethioate (which mimics the terminal acetyl-phosphopantetheine group of acetyl-CoA) has an activation effect.
  Evidence for the pathway: experimental (PMID:21867916)

Sub-pathway: succinate from succinyl-CoA (ligase route)
Step 1 of 1: Succinate--CoA ligase [ADP-forming] subunit beta, gene sucC (MSMEG_5525), UniProt A0R3M4, EC 6.2.1.5
  succinyl-CoA + ADP + phosphate => succinate + ATP + CoA [RHEA:17661]
  succinyl-CoA + GDP + phosphate => GTP + succinate + CoA [RHEA:22120]
  Cofactors: Mg(2+)
  Function: Succinyl-CoA synthetase functions in the citric acid cycle (TCA), coupling the hydrolysis of succinyl-CoA to the synthesis of either ATP or GTP and thus represents the only step of substrate-level phosphorylation in the TCA. The beta subunit provides nucleotide specificity of the enzyme and binds the substrate succinate, while the binding sites for coenzyme A and phosphate are found in the alpha subunit.
  Evidence for the pathway: by sequence model
